SEED subsystem: Lysine Biosynthesis DAP Pathway

New simplified codes for the 100x100 species project only:

A De novo synthesis from Aspartate, and complete succinylation branch (dehydrogenase branch - optional)
B De novo synthesis from Aspartate, and complete acetylation branch
C De novo synthesis from Aspartate, aminotransferase branch only
D De novo synthesis from Aspartate, dehydrogenase branch only
E No Lysine synthesis, only down to DAP. Most likely Lysine salvage, although alternative DAPDC is also possible
X De novo synthesis from Aspartate appears present but the actual branch is unclear
-1 No Lys or DAP synthesis


C.1 - LL-diaminopimelate aminotransferase, predicted alternative - inferred by clusterng in dehalococcoides and analogy with Var. C

Literature:
NMR studies uncover alternate substrates for dihydrodipicolinate synthase and suggest that dihydrodipicolinate reductase is also a dehydratase. Devenish SR Journal of medicinal chemistry 2010 Jun 24, PMID 20503968